Organism: Aeromonas hydrophila subsp. hydrophila ATCC 7966
Source: RegPrecise 3
Regulator type: Transcription factor
Regulation mode: repressor
Size: 3 genes in 1 operons
Method: comparative genomics reconstruction; positions are relative to the first gene's start codon

Regulated operons:
- treB-treC-maa. Site: AAATGGGAACGTTCCCATTT at -48 (score 7.4). Genes: treB (AHA_3824): PTS system, trehalose-specific IIB component (EC 2.7.1.69) / PTS system, trehalose-specific IIC component (EC 2.7.1.69); treC (AHA_3823): Trehalose-6-phosphate hydrolase (EC 3.2.1.93); maa (AHA_3822): Putative maltose O-acetyltransferase.

Regulon: TreR regulon
Biological process: Trehalose utilization
Effector: Trehalose-6-phosphate
Regulator family: LacI
Regulator locus tag: AHA_3825
Regulog: TreR - Psychromonadaceae/Aeromonadales
